Candidate Homo sapiens genes, from OCR of the figure and alias matching: IFNG, TLR2, TLR4, CD14, MYD88, AIM2, TRAF6, STAT1, STAT2, CASP1, IRF1, TAP1, IFIT3

Caption: Possible cross-talk of IFNs and the AIM2 inflammasome pathways in AMs from TB patients (AMTB) modulated by M. tuberculosis. Upon recognition of mycobacterial components via TLR signaling and subsequent activation of the transcription factor, NF-kB, IFNs (type I and II) are expressed in AMs. IFNs bind to their specific receptors and activate the signaling pathway responsible for DNA transcription and expression of ISGs, including IRF1 as well as the inflammasome components, AIM2. IRF1 promotes the expression of GBPs and IFNs, mainly IFN-γ. GBPs permeabilize the membrane of Mtb, resulting in the release of bacterial DNA. M. tuberculosis cytosolic DNA is sensed by the AIM2 inflammasome. IRFs also stimulate the expression of antimicrobial genes, such as iNOS, which potentiates the activation of the AIM2 inflammasome. AIM2 promotes the maturation of pro-IL-1β to IL-1β, which has pro-inflammatory activity. The sustained production of IL-1β is based on AIM2-suppressing type I IFNs (see Discussion). Genes significantly upregulated are shown in red. The intensity of red corresponds to an increase in fold-change levels of AMTB infected with M. tuberculosis compared to control. Genes in white did not exhibit significant changes in expression. The network was generated with IPA (Fisher test, p value ≤ 0.05).
Paper: Human Alveolar and Splenic Macrophage Populations Display a Distinct Transcriptomic Response to Infection With Mycobacterium tuberculosis. Lelia Lavalett, et al. Front Immunol. 2020;11:630. PMC7186480, F7
Pathway figure: Possible cross-talk of IFNs and the AIM2 inflammasome pathways in AMs from TB patients (AMTB) modulated by M
